Reaction: ATP + Coenzyme A + Acetoacetate <-> Diphosphate + AMP + Acetoacetyl-CoA (SABIO-RK)

Rattus norvegicus: acetoacetate---CoA ligase (EC 6.2.1.16), Aacs (Q9JMI1). Source: A radiochemical assay for acetoacetyl-CoA synthetase (PMID 4073493).
  - Coenzyme A + ATP + Acetoacetate => Diphosphate + Acetoacetyl-CoA + AMP; tissue liver; cofactor Mg2+; pH 7.5, 37 °C; concentration(Acetoacetate) 0 to 0.001 M, concentration(Mg2+) 0.0025 M, concentration(ATP) 0.00125 M, concentration(Coenzyme A) 5e-05 M, Km(Acetoacetate) 7e-05 M
Zoogloea ramigera: acetoacetate---CoA ligase (EC 6.2.1.16). Source: Purification and characterization of acetoacetyl-CoA synthetase from Zoogloea ramigera I-16-M (PMID 7140777).
  - ATP + Coenzyme A + Acetoacetate => AMP + Diphosphate + Acetoacetyl-CoA; cofactor Mg2+, K+; rate law Michaelis-Menten; pH 8.4, 30 °C; concentration(Mg2+) 0.005 M, Km(Acetoacetate) 7.6e-05 M, concentration(K+) 0.05 M, concentration(Acetoacetate) 3e-05 to 0.001 M, concentration(Coenzyme A) 0.0005 M, concentration(unknown compound) 0.00053 mg/ml, concentration(ATP) 0.001 M
  - Coenzyme A + Acetoacetate + ATP => AMP + Acetoacetyl-CoA + Diphosphate; cofactor Mg2+, K+; pH 8.4, 30 °C; concentration(Acetoacetate) 0.0005 M, concentration(K+) 0.05 M, concentration(ATP) 0 to 0.001 M, Km(Coenzyme A) 9.1e-05 M, concentration(Mg2+) 0.005 M, Km(ATP) 3.3e-05 M, concentration(Coenzyme A) 0 to 0.0005 M